Ortholog: pheromone alpha factor receptor
KEGG ortholog K11213
Symbol: STE2

[Pathways]
- MAPK signaling pathway - yeast (map04011)

[Functional classification]
- KEGG Orthology (KO) > Brite Hierarchies > Protein families: signaling and cellular processes > G protein-coupled receptors
- G protein-coupled receptors > Others > Chemoreception > Fungal mating pheromone

[Genes in model organisms]
- Saccharomyces cerevisiae (budding yeast): STE2
- Schizosaccharomyces pombe (fission yeast): mam2

[Cross-references]
- GO: 0004934
- TC: 9.B.45.1

[References]
- Burkholder AC and Hartwell LH. The yeast alpha-factor receptor: structural properties deduced from the sequence of the STE2 gene. Nucleic Acids Res 13:8463-75 (1985) PMID:3001640
- Hirsch JP and Cross FR. The pheromone receptors inhibit the pheromone response pathway in Saccharomyces cerevisiae by a process that is independent of their associated G alpha protein. Genetics 135:943-53 (1993) PMID:8307334
